Ortholog: Gammapartitivirus coat protein
KEGG ortholog K27038
Symbol: s2gp1
